Organism: Cutibacterium acnes (strain DSM 16379 / KPA171202) (Propionibacterium acnes)

Sub-pathway: protein N(6)-(lipoyl)lysine from octanoyl-[acyl-carrier-protein]
Step 1 of 2: Octanoyltransferase, gene lipB (PPA0692), UniProt Q6A9W7, EC 2.3.1.181
  octanoyl-[ACP] + L-lysyl-[protein] = N(6)-octanoyl-L-lysyl-[protein] + holo-[ACP] + H(+) [RHEA:17665]
  Location: Cytoplasm
  Function: Catalyzes the transfer of endogenously produced octanoic acid from octanoyl-acyl-carrier-protein onto the lipoyl domains of lipoate-dependent enzymes. Lipoyl-ACP can also act as a substrate although octanoyl-ACP is likely to be the physiological substrate.
  Evidence for the pathway: by sequence model
Step 2 of 2: Lipoyl synthase, gene lipA (PPA0689), UniProt Q6A9X0, EC 2.8.1.8
  [[Fe-S] cluster scaffold protein carrying a second [4Fe-4S](2+) cluster] + N(6)-octanoyl-L-lysyl-[protein] + 2 oxidized [2Fe-2S]-[ferredoxin] + 2 S-adenosyl-L-methionine + 4 H(+) = [[Fe-S] cluster scaffold protein] + N(6)-[(R)-dihydrolipoyl]-L-lysyl-[protein] + 4 Fe(3+) + 2 hydrogen sulfide + 2 5'-deoxyadenosine + 2 L-methionine + 2 reduced [2Fe-2S]-[ferredoxin] [RHEA:16585]
  Cofactors: [4Fe-4S] cluster
  Location: Cytoplasm
  Evidence for the pathway: by sequence model

Pathway: protein lipoylation via endogenous pathway (protein modification) in Cutibacterium acnes (strain DSM 16379 / KPA171202) (Propionibacterium acnes).
